Text mining of the figure suggests these Homo sapiens genes: PTEN, AR, MTOR, TIGAR, GAPDH, PARP14

Caption: Transcription regulators (TRs) that modulate glycolytic metabolism in cancer cells. Red boxes and lines represent TRs with inhibitory effects, and green boxes and arrows represent TRs with activation effects. Abbreviations: 1,3BPG, 1,3-bisphosphoglycerate; 2PG, 2-phosphoglycerate; 3PG, 3-phosphoglycerate; ALDO, aldolase; DHAP, dihydroxyacetone phosphate; ENO, enolase; Fru1,6BP, fructose1,6-bisphosphate; Fru6P, fructose6-phosphate; G3P, glyceraldehyde-3-phosphate; GAPDH, glyceraldehyde-3-phosphate dehydrogenase; Glc, glucose; Glc6P, glucose6-phosphate; GLUT, glucose transporter; HK, hexokinase; HPI, hexose phosphate isomerase; LDH, lactate dehydrogenase; MCT, monocarboxylate transporter; PEP, phosphoenol pyruvate; PFK1, phosphofructokinase type 1; PGAM, phosphoglycerate mutase; PGK, phosphoglycerate kinase; PPP, pentose phosphate pathway; PYK, pyruvate kinase; PYR, pyruvate; TPI, triosephosphate isomerase.
Paper: Transcriptional Regulation of Energy Metabolism in Cancer Cells. Sara Rodríguez-Enríquez, et al. Cells. 2019 Oct;8(10):1225. PMC6830338, F1
Pathway figure: Transcription regulators (TRs) that modulate glycolytic metabolism in cancer cells
